# UBC13-UEV1A ubiquitin-conjugating enzyme E2 complex
Organism: Homo sapiens
Complex Portal accession: CPX-485
Also called: UBC13 - UEV-1 complex; BLU-CROC1 complex; TRAF6-Regulated IKK Activator 1 complex; TRIKA1; UBC13-CROC1 complex; UBC13-UEV1 complex; UBC13 - CROC-1 complex; BLU-UEV1 complex
Assembly: Heterodimer

Implicated in the non-proteolytic regulation of signaling pathways by contributing to the addition of lysine 63-linked ubiquitin chains to proteins. Transfers the thioester-bound donor ubiquitin from UBE2N onto the UBE2V1 catalytically inactive E2 variant. The heterodimer, together with the RING ubiquitin ligase TRAF6, then catalyzes the formation of multiubiquitin chains linked by isopeptide bonds between Lys-63 and the C-terminus of the next monomer in the chain. This type of polyubiquitination does not lead to protein degradation by the proteasome but instead mediates activation of target genes by activating intracellular signaling cascades, in particular TRAF-dependent NF-kappa-B signaling.

Properties: Although UBE2V1 is structurally similar to UBE2N it has no catalytic activity but provides context-specificity to the activity of UBE2N.

Gene Ontology: UBC13-MMS2 complex (GO:0031372); ubiquitin conjugating enzyme activity (GO:0061631); K63-linked polyubiquitin binding (GO:0070530); positive regulation of intracellular signal transduction (GO:1902533); positive regulation of protein K63-linked ubiquitination (GO:1902523); cytosol (GO:0005829)

Components:
UBE2N (Ubiquitin-conjugating enzyme E2 N, UniProt P61088), 1 copy
UBE2V1 (Ubiquitin-conjugating enzyme E2 variant 1, UniProt Q13404), 1 copy

EC: 2.3.2.23
Reactome: R-HSA-202463
Evidence: physical interaction evidence used in manual assertion (ECO:0000353); intact:EBI-7427166
References: PMID 16307917, PMID 11057907, PMID 16129784